# WHAMMP3
Organism: Homo sapiens
Identifier: Q1A5X7
Protein name: Putative WASP homolog-associated protein with actin, membranes and microtubules-like protein 1

Regulation collected from pathway and interaction resources:
- FOXP3 (Forkhead box protein P3) regulates transcription of WHAMMP3 [HTRIdb; PMID 20554955]

Intercellular roles and location: intracellular